Organism: Rhodobacterales
Source: RegPrecise 3
Regulator type: Transcription factor
Regulation mode: repressor
Genomes: Oceanicola batsensis HTCC2597 (8 genes); Rhodobacter sphaeroides 2.4.1 (6 genes); Jannaschia sp. CCS1 (10 genes); Paracoccus denitrificans PD1222 (6 genes)
Most common sites: CCTTGAAATCGATTACATCC, GGATGTAATCGATTTCAAGG, CGTTGTAAACGTTTGTCGCG, CTCTGCAAACGATTACATCA, TGATGTAATCGTTTGCAGAG, CGCGACAAACGTTTACAACG

Regulated gene orthologs, most conserved first:
- Jann_1459 (Transcriptional regulator, LacI family): 4 of 4 genomes (OB2597_08889, RSP_1243, Jann_1459, Pden_4766)
- COG1082 (Sugar phosphate isomerases/epimerases): 4 of 4 genomes (OB2597_08884, RSP_1244, Jann_1462, Pden_4767)
- COG0673 (Predicted dehydrogenases and related proteins): 4 of 4 genomes (OB2597_08879, RSP_1245, Jann_1467, Pden_4768)
- SMb20718 (Sugar ABC transport system, ATP-binding protein): 4 of 4 genomes (OB2597_08869, RSP_1247, Jann_1464, Pden_4769)
- SMb20719 (SugarABC transport system, inner membrane protein): 4 of 4 genomes (OB2597_08864, RSP_6150, Jann_1465, Pden_4770)
- SMb20720 (Sugar ABC transport system, substrate-binding protein): 4 of 4 genomes (OB2597_08854, RSP_1249, Jann_1463, Pden_4771)
- Jann_1461 (oxidoreductase-like): 1 of 4 genomes (Jann_1461)

Regulog: Jann_1459 - Rhodobacterales
Biological process: Sugar utilization
Regulator family: LacI
